# Acetoacetyl-CoA synthetase (gene AACS, UniProt Q86V21, HMDBP04109, locus 12q24.31); also called Acyl-CoA synthetase family member 1, Protein sur-5 homolog

Organism: Homo sapiens
Type: enzyme
EC: 6.2.1.16
Location: Cytoplasm; cytosol
General function: Involved in acetoacetate-CoA ligase activity
Specific function: Activates acetoacetate to acetoacetyl-CoA. May be involved in utilizing ketone body for the fatty acid-synthesis during adipose tissue development (By similarity).
Domains: AMP-binding (PF00501), DUF3448 (PF11930)

## Reactions
Adenosine triphosphate + Acetoacetic acid + Coenzyme A = Adenosine monophosphate + Pyrophosphate + Acetoacetyl-CoA (experimental data; R01357)

## Associated metabolites
Acetoacetyl-CoA; Acetoacetic acid; Adenosine monophosphate; Pyrophosphate; Adenosine triphosphate; Coenzyme A; Phosphate

## Pathways
Butanoate metabolism (map00650)

## Gene Ontology
Biological process: adipose tissue development; cellular response to cholesterol; cellular response to glucose stimulus; cellular response to testosterone stimulus; fatty acid metabolic process; liver development; positive regulation of insulin secretion; response to drug; response to ethanol; response to nutrient; response to oleic acid; response to purine-containing compound; response to starvation; white fat cell differentiation
Cellular component: cytosol
Function: catalytic activity; ligase activity; ligase activity, forming carbon-sulfur bonds; acid-thiol ligase activity; acetoacetate-coa ligase activity
Molecular function: acetoacetate-CoA ligase activity; ATP binding; butyrate-CoA ligase activity
Process: metabolic process; primary metabolic process; lipid metabolic process

## References
PMID 14702039, PMID 15489334, PMID 17974005, PMID 12623130, PMID 9671465, PMID 17762044